# Methylglyoxal Degradation II (SMP0002096, PW002084)

Organism: Escherichia coli
Category: Metabolite Pathway / Metabolic

## Steps
1. Pyruvaldehyde + Water => Hydrogen Ion + D-Lactic acid; catalyst: glyoxalase III, Hsp31 molecular chaperone (hchA)
2. 2 Hydrogen Ion + D-Lactic acid + an ubiquinol => 2 Hydrogen Ion + Pyruvic acid + ubiquinone; catalyst: D-lactate dehydrogenase (dld); EC 1.1.1.28

## Linked pathways
Pyruvate Decarboxylation to Acetyl-CoA (SMP0002095) via Pyruvic acid

## Proteins
Molecular chaperone Hsp31 and glyoxalase 3 (hchA, P31658); D-lactate dehydrogenase (dld, P06149)

## Metabolites
D-Lactic acid; Hydrogen Ion; Pyruvaldehyde; Pyruvic acid; Water; an ubiquinol; ubiquinone

## Description
The most common pathway for methylglyoxal detoxification is the glyoxalase system, which is composed of two enzymes that together convert methylglyoxal to (R)-lactate in the presence of glutathione. However, in E. coli, a single enzyme, glyoxalase III, catalyzes this conversion in a single step without involvement of glutathione. Activity of glyoxalase III increases at the transition to stationary phase and expression is dependent on RpoS, suggesting that this pathway may be important during stationary phase. (EcoCyc)

## References
PMID 15448747, PMID 16796689, PMID 9097040, PMID 9278503, PMID 6386470, PMID 3882663, PMID 4582730